MET18 (SGD:S000001390)
GO-CAM causal activity model. Organism: Saccharomyces cerevisiae S288C.

Annotated activities:
- MET18 acts in [4Fe-4S] cluster assembly (input LEU1; input MET10; input RAD3; input RLI1; input NTG2) [PMID 22678362]
- MET18 acts in iron-sulfur cluster assembly [PMID 22678362]
- MET18 has no recorded molecular function [GO_REF:0000015]
Other statements:
- MET18 (located in cytoplasm) [PMID 14562095]
- MET18 (part of cytosolic [4Fe-4S] assembly targeting complex) [PMID 22678362]